# kbl-tdh

Organism: Escherichia coli K-12 MG1655
Source: RegulonDB 14.5
Location: 3790320-3792551, reverse strand
Promoter sequences: the transcription start is the capital letter

Genes in order:
1. kbl (b3617): 2-amino-3-ketobutyrate CoA ligase
2. tdh (b3616): threonine dehydrogenase

Transcription units:
- kbl, tdh, from promoter kblp (sigma70), start -26 from kbl, sequence tttgcagaagtgttaacgcgttatctcgtcgcgacctataagtttgggtaatatgtgctgGaatttgccctgtctggagaa; activated by Lrp. Unrated evidence, PMID 7748928, 1917830, 31964733, 8521047.
